Text mining of the figure suggests these Homo sapiens genes: SAMD9L, SNAR-E, RAB27A, RAB27B

Caption: Biogenesis of exosomes. (A) Endocytosis begins at the cytoplasmic membrane. Early endosomes (EEs) form by the fusion of uncoated endocytic vesicles. EEs either return to the plasma membrane (recycling endosome) or convert into late endosomes/multivesicular bodies (LEs/MVBs). Protein sorting of ILVs (intraluminal vesicles) occurs through endosomal sorting complexes required for transport (ESCRT) dependent or independent mechanism. ESCRT 0, ESCRT I, ESCRT II, ESCRT III are four components of ESCRT machinery that ubiquitinate the substrates on the part of the inward budding endosomal membrane. ILVs are ready to be degraded by lysosome or rescued by de-ubiquitinating enzymes (DUBs) through Rab GTPases (Rab27A and Rab27B) which allow the MVBs to move to the cell periphery. Finally MVBs through the SNARE complex fuse with the plasma membrane and lead to exocytosis (release of ILVs as exosomes to the extracellular space). Extracellular protein; Receptor; Lipid; RNA. (B) Ectosomes derive from the plasma membrane by direct gemmation. Large oncosomes, as microvesicles originate from plasma membrane []. Exosomes are derived and secreted through a “classical” pathway. ER = endoplasmic reticulum. Microvesicle; Apoptotic bodies; Exosome; Exomere; Oncosome.
Paper: Exosomes and Cell Communication: From Tumour-Derived Exosomes and Their Role in Tumour Progression to the Use of Exosomal Cargo for Cancer Treatment. Andrea Nicolini, et al. Cancers (Basel). 2021 Feb;13(4):822. PMC7920050, F1
Pathway figure: Biogenesis of exosomes
